Serp1 (MGI:MGI:92638)
GO-CAM causal activity model. Organism: Mus musculus.

Annotated activities:
- Serp1 acts causally upstream of or within positive regulation of insulin secretion [mutant phenotype: PMID 16415102]
- Serp1 acts causally upstream of or within positive regulation of organ growth [mutant phenotype: PMID 16415102]
- Serp1 acts causally upstream of or within positive regulation of translation [mutant phenotype: PMID 16415102]
- Serp1 acts causally upstream of or within post-embryonic development [mutant phenotype: PMID 16705175]
- Serp1 acts causally upstream of or within skeletal system development [mutant phenotype: PMID 16415102]
- Serp1 acts causally upstream of or within muscle organ morphogenesis [mutant phenotype: PMID 16415102]
- Serp1 acts causally upstream of or within endoplasmic reticulum unfolded protein response (occurs in pancreas) [mutant phenotype: PMID 16415102]
- Serp1 acts causally upstream of or within positive regulation of growth hormone secretion [mutant phenotype: PMID 16415102]
- Serp1 acts causally upstream of or within glucose metabolic process [mutant phenotype: PMID 16415102]